Regulon: Cg0454 regulon
Organism: Corynebacterium diphtheriae NCTC 13129
Source: RegPrecise 3
Regulator type: Transcription factor
Regulation mode: repressor
Size: 2 genes in 1 operons
Method: comparative genomics reconstruction; positions are relative to the first gene's start codon
Biological process: Multidrug resistance
Regulator family: TetR
Regulator locus tag: DIP0937
Regulog: Cg0454 - Corynebacteriaceae

Regulated operons:
- cg0454-cg0455. Sites: TTGCGCTCAGTATAC at -37 (score 4.5); TTGCACTAGGTTTAC at -20 (score 4.7). Genes: cg0454 (DIP0937): Predicted drug resistance transcriptional regulator, TetR family; cg0455 (DIP0936): Predicted multidrug:H+ antiporter.
